CTDSPL2
Organism: Homo sapiens
Modification: dephosphorylation
Protein name: CTD small phosphatase-like protein 2

Substrates and sites (the sources may list a subunit or partner of the modifying enzyme):
1. PDIK1L: Ser194 [SIGNOR; PMID 35021089]; Ser216 [SIGNOR; PMID 35021089]
2. STK35: Ser385 [SIGNOR; PMID 35021089]; Ser413 [SIGNOR; PMID 35021089]